MNXR149914: 2-hydroxy-2H-1,4-benzoxazin-3(4H)-one,[reduced NADPH---hemoprotein reductase]:oxygen oxidoreductase (N-hydroxylating)

Reaction: DIBOA (MNXM1108040) + [Oxidized NADPH---hemoprotein reductase] (MNXM729103) + H2O (WATER) = 2-hydroxy-2H-1,4-benzoxazin-3(4H)-one (MNXM1426) + [Reduced NADPH---hemoprotein reductase] (MNXM728239) + O2 (MNXM735438)
Not balanced or not checked.
EC numbers: 1.14.14.110 (2-hydroxy-1,4-benzoxazin-3-one monooxygenase)

The same reaction in each source database:
- KEGG R07423 (2-hydroxy-2H-1,4-benzoxazin-3(4H)-one,[reduced NADPH---hemoprotein reductase]:oxygen oxidoreductase (N-hydroxylating)): HBOA + [Reduced NADPH---hemoprotein reductase] + Oxygen <=> DIBOA + [Oxidized NADPH---hemoprotein reductase] + H2O
